Pathway figure: Mutant p53 inhibits tumorigenesis by avoiding the initiation of oncogenic WNT signaling pathway
Paper: Gut microbiome alters functions of mutant p53 to promote tumorigenesis. Harry Cheuk Hay Lau, et al. Signal Transduct Target Ther. 2020;5:232. PMC7547703, F1
Text mining of the figure suggests these Homo sapiens genes: TP53, WNT1, WNT5A, WNT6, WNT7A, WNT8A, WNT8B, WNT10B, WNT2B, WNT16, WNT2, WNT3, WNT7B, WNT11, WNT9A, WNT9B, WNT4, WNT10A, WNT5B, WNT3A

Caption: Mutant p53 inhibits tumorigenesis by avoiding the initiation of oncogenic WNT signaling pathway. However, when mutant p53 is exposed to gallic acid, which is a polyphenol metabolite produced by gut commensal microbes, it loses its tumor-suppressive property and switches to perform oncogenic functions by over-activating WNT signaling pathway to enhance proliferation and invasion of tumor cells
